NUDT5 (Homo sapiens): relations recorded in Recon X
These relations were computed from reaction records, so a cited paper may support only one of the underlying steps.

NUDT5 catalyses a step that follows the step catalysed by CD38 [PMID 8253715, 8394137, 10567213, 10722730, 12717453, 27257257].
NUDT5 catalyses a step that precedes the step catalysed by AACS [PMID 10567213, 10722730, 12623130, 12717453]; ACSL1 [PMID 10567213, 10722730, 12717453, 15292367]; ACSL3 [PMID 10567213, 10722730, 12717453, 15292367]; ACSL4 [PMID 10567213, 10722730, 12717453, 15292367]; AK1 [PMID 10567213, 10722730, 12717453]; AK5 [PMID 9434148, 10215863, 10567213, 10722730, 12717453]; AK7 [PMID 10567213, 10722730, 12717453]; ALDH1A3 [PMID 10567213, 10722730, 11579996, 11946484, 12717453]; ALDH3A1 [PMID 10567213, 10722730, 11579996, 11946484, 12717453]; ALDH3B1 [PMID 10567213, 10722730, 11579996, 11946484, 12717453]; ALDH3B2 [PMID 10567213, 10722730, 11579996, 11946484, 12717453]; AMPD1 [PMID 1400401, 1429593, 2345176, 9857047, 10567213, 10722730 and 5 more]; AMPD2 [PMID 1400401, 1429593, 2345176, 7646062, 9857047, 10567213 and 7 more]; AMPD3 [PMID 1400401, 1429593, 2345176, 9857047, 10567213, 10722730 and 5 more]; BAAT [PMID 10567213, 10722730, 11980911, 12717453]; CTH [PMID 8549746, 9451026, 10025667, 10567213, 10722730, 12717453]; FASN [PMID 9759482, 10567213, 10722730, 12717453, 14598172, 18406340]; GPD2 [PMID 1924964, 2009071, 2884217, 7341659, 10567213, 10722730 and 2 more]; LEFTY1 [PMID 438652, 6173037, 10567213, 10722730, 10749848, 10884298 and 2 more]; NT5C2 [PMID 10567213, 10722730, 11133996, 12717453]; OXSM [PMID 9759482, 10567213, 10722730, 12717453, 14598172, 18406340]; PGM1 [PMID 4829444, 10567213, 10722730, 12717453]; PGM2 [PMID 4829444, 10567213, 10722730, 12717453]; PMM1 [PMID 10567213, 10722730, 12717453]; PRPS1 [PMID 4328836, 8253776, 10567213, 10722730, 12717453, 17052728 and 4 more].
NUDT5 catalyses a step that precedes the step catalysed by PRPS2 [PMID 4328836, 8253776, 10567213, 10722730, 12717453, 17052728 and 4 more]; PYCR1 [PMID 438652, 6173037, 10567213, 10722730, 10749848, 10884298 and 2 more]; PYCR2 [PMID 438652, 6173037, 10567213, 10722730, 10749848, 10884298 and 2 more]; PYCR3 [PMID 438652, 6173037, 10567213, 10722730, 10749848, 10884298 and 2 more]; RPIA [PMID 10567213, 10722730, 12717453, 14988808, 17052728, 18462755 and 2 more]; SLC27A2 [PMID 10567213, 10722730, 12717453]; TKT [PMID 8419340, 10567213, 10722730, 12717453, 27257257]; TKTL2 [PMID 10567213, 10722730, 12717453, 27257257]; UGP2 [PMID 9119383, 10567213, 10722730, 12717453].
NUDT5 controls consumption of ADP alpha-D-glucoside(2-) [PMID 10567213, 10722730, 12717453]; ADP-D-ribose(2-) [PMID 10567213, 10722730, 12717453, 17052728, 18462755, 21389046 and 2 more]; ADP-alpha-D-mannose [PMID 10567213, 10722730, 12717453].
NUDT5 controls production of D-mannose 1-phosphate [PMID 10567213, 10722730, 12717453]; adenosine 5'-monophosphate [PMID 10567213, 10722730, 12717453]; alpha-D-glucose 1-phosphate(2-) [PMID 10567213, 10722730, 12717453]; alpha-D-ribofuranose 5-phosphate [PMID 10567213, 10722730, 12717453].